L-histidine biosynthesis in Zygosaccharomyces bailii

Class: Amino-acid biosynthesis

Sub-pathway: L-histidine from 5-phospho-alpha-D-ribose 1-diphosphate
Step 6 of 9: Imidazoleglycerol-phosphate dehydratase, gene HIS3, UniProt Q96UK2, EC 4.2.1.19
  D-erythro-1-(imidazol-4-yl)glycerol 3-phosphate = 3-(imidazol-4-yl)-2-oxopropyl phosphate + H2O [RHEA:11040]
